MNXR167767: reaction in the MetaNetX namespace

Reaction: 2 reduced [adrenodoxin] (MNXM1091352) + (25R)-5beta-cholestane-3alpha,7alpha,12alpha,26-tetrol (MNXM1104088) + O2 (MNXM735438) = 2 oxidized [adrenodoxin] (MNXM1091353) + (25R)-3alpha,7alpha,12alpha-trihydroxy-5beta-cholestan-26-al (MNXM730282) + 2 H2O (WATER)
Not balanced or not checked.
Compounds:
- reduced [adrenodoxin] (MNXM1091352; rheaG:9998)
- (25R)-5beta-cholestane-3alpha,7alpha,12alpha,26-tetrol (MNXM1104088; chebi:48939), C27H48O4, charge 0, SMILES C[C@@H](CO)CCC[C@@H](C)[C@H]1CC[C@H]2[C@@H]3[C@H](O)C[C@@H]4C[C@H](O)CC[C@]4(C)[C@H]3C[C@H](O)[C@]12C
- O2 (MNXM735438; chebi:15379), O2, charge 0, SMILES O=O
- oxidized [adrenodoxin] (MNXM1091353; rheaG:9999)
- (25R)-3alpha,7alpha,12alpha-trihydroxy-5beta-cholestan-26-al (MNXM730282; chebi:48940), C27H46O4, charge 0, SMILES C[C@H](CCC[C@@H](C)C=O)[C@H]1CC[C@H]2[C@@H]3[C@H](O)C[C@@H]4C[C@H](O)CC[C@]4(C)[C@H]3C[C@H](O)[C@]12C
- H2O (WATER; mnx:WATER), H2O, charge 0, SMILES [H]O[H]

The same reaction in each source database:
- Rhea 40231: (25R)-5beta-cholestane-3alpha,7alpha,12alpha,26-tetrol + 2 reduced [adrenodoxin] + O2 + 2 H(+) = (25R)-3alpha,7alpha,12alpha-trihydroxy-5beta-cholestan-26-al + 2 oxidized [adrenodoxin] + 2 H2O
